Data on one enzyme class from the literature (BRENDA) (part 1 of 2)

Sakaue, R.; Nakatsu, T.; Yamaguchi, Y.; Kato, H.; Kajiyama, N. Crystallization and preliminary crystallographic analysis of bacterial fructosyl amino acid oxidase (2005), Acta Crystallogr. Sect. F Struct. Biol. Cryst. Commun., 61, 196-198 .
Organisms: Arthrobacter sp. 2-4-1
Crystal structure: mutant T60A/A188G/M244L/N257S/L261M, giving rhombic prismatic yellow crystals, space group C2 with unit-cell parameters a 101.08, b 63.36, c 83.07 A, beta 108.8°, to at least 1.8 A resolution, and additionally rod-like crystals, space group P4122 or P4322 with unitcell parameters a = b = 119.09, c 164.66 A and diffract to 2.7 A resolution
Cloning: expression in Escherichia coli

Horiuchi, T.; Kurokawa, T.; Saito, N. Purification and properties of fructosyl-amino acid oxidase from Corynebacterium sp. 2-4-1 (1989), Agric. Biol. Chem., 53, 103-110 .
Organisms: Arthrobacter sp. 2-4-1
Substrates and products: fructosyl glycine + O2 + H2O -> glucosone + glycine + H2O2; fructosyl L-phenylalanine + O2 + H2O -> glucosone + L-phenylalanine + H2O2; fructosyl-alpha-L-amino acids are the substrate having the highest susceptibility to the enzyme, but N-fructosyl derivatives of other materials, such as p-amino acids, L-imino acids, D-amino acids, alkyl amines, and ammonia, show almost no susceptibility
Cofactors: FAD (noncovalently bound)
KM: 0.71 mM for fructosyl L-phenylalanine (pH 8.0, 37°C); 0.74 mM for fructosyl glycine (pH 8.0, 37°C)
Subunits: dimer (2 * 44000, SDS-PAGE)
Molecular weight: 88000 Da (gel filtration)
pH optimum: 8.3
pI: 4.6 (isoelectric focusing)

Mennella, C.; Borrelli, R.C.; Vinale, F.; Ruocco, M.; Fogliano, V. Substrate specificity of amadoriase I from Aspergillus fumigatus (2005), Ann. N. Y. Acad. Sci., 1043, 837-844 .
Organisms: Aspergillus fumigatus
Substrates and products: fructosyl L-lysine + O2 + H2O -> glucosone + L-lysine + H2O2; Kmvalue decreases with the length of peptide substrate, being slightly reduced for dipeptides, and is around 10 mM for tri- and tetrapeptides. Glycated proteins are not substrates of the enzyme, but when amadoriase I is added during the glycation reaction, a significant reduction of Amadori product formation is observed on both peptides and proteins; Nepsilon-fructosyl L-Lys-L-Leu + O2 + H2O -> glucosone + L-Lys-L-Leu + H2O2; Nepsilon-fructosyl L-Lys-L-Phe + O2 + H2O -> glucosone + L-Lys-L-Phe + H2O2; Nepsilon-fructosyl Nalpha-acetyl-L-Lys-D-Ala-L-Ala + O2 + H2O -> glucosone + Nalpha-acetyl-L-Lys-D-Ala-L-Ala + H2O2; Nepsilon-fructosyl Nalpha-acetyl-L-Lys-D-D-Lys-Sar-Glu + O2 + H2O -> glucosone + Nalpha-acetyl-L-Lys-D-Lys-Sar-Glu + H2O2; Nepsilon-fructosyl Nalpha-acetyl-L-lysine-N-methylamide + O2 + H2O -> glucosone + acetyl-L-lysine-N-methylamide + H2O2
kcat/KM: 3.54 mM-1 s-1 for Nepsilon-fructosyl Nalpha-acetyl-L-lysine-N-methylamide (pH 7.4, 37°C); 4.2 mM-1 s-1 for fructosyl L-lysine (pH 7.4, 37°C); 5.6 mM-1 s-1 for Nepsilon-fructosyl L-Lys-L-Phe (pH 7.4, 37°C); 6.36 mM-1 s-1 for Nepsilon-fructosyl L-Lys-L-Leu (pH 7.4, 37°C); 9.6 mM-1 s-1 for Nepsilon-fructosyl Nalpha-acetyl-L-Lys-D-Ala-L-Ala (pH 7.4, 37°C); 10.8 mM-1 s-1 for fructosyl L-lysine (pH 7.4, 37°C)
Subunits: x * 50000, isoform amadoriase I, SDS-PAGE
Cloning: expression in Escherichia coli
Purification: recombinant protein, purified by Ni His-tag affinity chromatography

Sakaue, R.; Kajiyama, N. Thermostabilization of bacterial fructosyl-amino acid oxidase by directed evolution (2003), Appl. Environ. Microbiol., 69, 139-145 .
Organisms: Arthrobacter sp. 2-4-1
Substrates and products: fructosyl glycine + O2 + H2O -> glucosone + glycine + H2O2; fructosyl L-valine + O2 + H2O -> glucosone + L-valine + H2O2
KM: 0.58 mM for fructosyl glycine (mutant T60A/A188G/M244L/N257S/L261M, pH 8, 37°C); 0.74 mM for fructosyl glycine (wild-type, pH 8, 37°C); 1.5 mM for fructosyl L-valine (mutant T60A/A188G/M244L/N257S/L261M, pH 8, 37°C); 1.6 mM for fructosyl L-valine (wild-type, pH 8, 37°C)
kcat: 7.8 s-1 for fructosyl glycine (mutant T60A/A188G/M244L/N257S/L261M, pH 8, 37°C); 8 s-1 for fructosyl glycine (wild-type, pH 8, 37°C); 9.7 s-1 for fructosyl L-valine (mutant T60A/A188G/M244L/N257S/L261M, pH 8, 37°C); 10.6 s-1 for fructosyl L-valine (wild-type, pH 8, 37°C)
kcat/KM: 6.5 mM-1 s-1 for fructosyl L-valine (mutant T60A/A188G/M244L/N257S/L261M, pH 8, 37°C); 6.6 mM-1 s-1 for fructosyl L-valine (wild-type, pH 8, 37°C); 10.8 mM-1 s-1 for fructosyl glycine (wild-type, pH 8, 37°C); 15.6 mM-1 s-1 for fructosyl glycine (mutant T60A/A188G/M244L/N257S/L261M, pH 8, 37°C)
Variants: T60A/A188G/M244L/N257S/L261M (mutant with improved thermostability, stable at 45°C)
Temperature optimum: 40 °C (wild-type); 50 °C (mutant T60A/A188G/M244L/N257S/L261M)
Thermal stability: 50 °C (half-life of wild-type 2.9 min, of mutant T60A/A188G/M244L/N257S/L261M 45 min, respectively)

Akazawa, S.; Karino, T.; Yoshida, N.; Katsuragi, T.; Tani, Y. Functional analysis of fructosyl-amino acid oxidases of Aspergillus oryzae (2004), Appl. Environ. Microbiol., 70, 5882-5890 .
Organisms: Aspergillus oryzae
Substrates and products: fructosyl L-valine + O2 + H2O -> glucosone + L-valine + H2O2; no substrates: fructosyl L-valine, L-Pipecolate, sarcosine, and L-proline; no substrates: L-Pipecolate, sarcosine, and L-proline; S: Nepsilon-fructosyl Nalpha-benzyloxycarbonyl-L-lysine + O2 + H2O -> glucosone + Nalpha-benzyloxycarbonyl-L-lysine + H2O2
KM: 0.22 mM for Nalpha-benzyloxycarbonyl-L-lysine (pH 8.5, temperature not specified in the publication); 0.51 mM for Nalpha-benzyloxycarbonyl-L-lysine (isoform FAOD-Ao1, pH 8.5, temperature not specified in the publication); 1.38 mM for fructosyl L-valine (pH 8.5, temperature not specified in the publication)
Function: physiological function (conidia of the wild-type strain do not germinate on the medium containing fructosyl L-valine and NaNO2 as the sole carbon and nitrogen sources, respectively); physiological function (wild-type strain grows on the medium containing fructosyl L-valine as the sole carbon and nitrogen sources, a strain lacking isoform FaD-Ao2 does not. Cconidia of the wild-type strain do not germinate on the medium containing fructosyl L-valine and NaNO2 as the sole carbon and nitrogen sources, respectively)
Localisation: peroxisome
Subunits: dimer (2 * 48000, SDS-PAGE); monomer (1 * 49000, SDS-PAGE)
Molecular weight: 39000 Da (gel filtration); 98000 Da (gel filtration)
pH optimum: 6.8 (isoform FAOD-Ao1); 8.2 (isoform FAOD-Ao2)

Fujiwara, M.; Sumitani, J.; Koga, S.; Yoshioka, I.; Kouzuma, T.; Imamura, S.; Kawaguchi, T.; Arai, M. Alteration of substrate specificity of fructosyl-amino acid oxidase from Fusarium oxysporum (2007), Appl. Microbiol. Biotechnol., 74, 813-819 .
Organisms: Fusarium oxysporum f. sp. raphani, Fusarium oxysporum f. sp. raphani NBRC 9972
Substrates and products: epsilon-fructosyl-aminocaproate + O2 + H2O -> glucosone + aminocaproate + H2O2 [Fusarium oxysporum f. sp. raphani, Fusarium oxysporum f. sp. raphani NBRC 9972]; fructosyl L-alanine + O2 + H2O -> glucosone + L-alanine + H2O2 [Fusarium oxysporum f. sp. raphani, Fusarium oxysporum f. sp. raphani NBRC 9972]; fructosyl L-valine + O2 + H2O -> glucosone + L-valine + H2O2 [Fusarium oxysporum f. sp. raphani, Fusarium oxysporum f. sp. raphani NBRC 9972]; gamma-fructosyl-aminobutanoate + O2 + H2O -> glucosone + aminobutanoate + H2O2 [Fusarium oxysporum f. sp. raphani, Fusarium oxysporum f. sp. raphani NBRC 9972]; Nepsilon-fructosyl-Nalpha-benzyloxycarbonyl-L-lysine + O2 + H2O -> glucosone + N-alpha-benzyloxycarbonyl-L-lysine + H2O2 [Fusarium oxysporum f. sp. raphani, Fusarium oxysporum f. sp. raphani NBRC 9972]; Nepsilon-fructosyl-Nalpha-benzyloxycarbonyl-L-valine + O2 + H2O -> glucosone + N-alpha-benzyloxycarbonyl-L-valine + H2O2 [Fusarium oxysporum f. sp. raphani]
Metals and ions: Ca2+ (slight activation) [Fusarium oxysporum f. sp. raphani]; Mg2+ (slight activation) [Fusarium oxysporum f. sp. raphani]; Mn2+ (slight activation) [Fusarium oxysporum f. sp. raphani]
Inhibitors (-): Co2+ (20 mM, 14% residual activity) [Fusarium oxysporum f. sp. raphani]; no inhibiting: EDTA [Fusarium oxysporum f. sp. raphani]; Ni2+ (20 mM, 26% residual activity) [Fusarium oxysporum f. sp. raphani]; Zn2+ (20 mM, 9% residual activity) [Fusarium oxysporum f. sp. raphani]
KM: 0.15 mM for Nepsilon-fructosyl-Nalpha-benzyloxycarbonyl-L-lysine (wild-type, presence of 20 mM MgCl2, pH 8.0, temperature not specified in the publication) [Fusarium oxysporum f. sp. raphani]; 0.19 mM for Nepsilon-fructosyl-Nalpha-benzyloxycarbonyl-L-lysine (wild-type, pH 8.0, temperature not specified in the publication) [Fusarium oxysporum f. sp. raphani]; 0.22 mM for Nepsilon-fructosyl-Nalpha-benzyloxycarbonyl-L-lysine (mutant K373W, presence of 20 mM MgCl2, pH 8.0, temperature not specified in the publication) [Fusarium oxysporum f. sp. raphani]; 0.5 mM for Nepsilon-fructosyl-Nalpha-benzyloxycarbonyl-L-lysine (mutant K373V, pH 8.0, temperature not specified in the publication) [Fusarium oxysporum f. sp. raphani]; 0.88 mM for fructosyl L-valine (wild-type, presence of 20 mM MgCl2, pH 8.0, temperature not specified in the publication) [Fusarium oxysporum f. sp. raphani]; 0.98 mM for fructosyl L-alanine (wild-type, pH 8.0, temperature not specified in the publication) [Fusarium oxysporum f. sp. raphani]; 0.98 mM for Nepsilon-fructosyl-Nalpha-benzyloxycarbonyl-L-lysine (mutant K373T, pH 8.0, temperature not specified in the publication) [Fusarium oxysporum f. sp. raphani]; 1.19 mM for Nepsilon-fructosyl-Nalpha-benzyloxycarbonyl-L-lysine (mutant K373W, pH 8.0, temperature not specified in the publication) [Fusarium oxysporum f. sp. raphani]; 1.37 mM for fructosyl L-valine (wild-type, pH 8.0, temperature not specified in the publication) [Fusarium oxysporum f. sp. raphani]; 1.51 mM for Nepsilon-fructosyl-Nalpha-benzyloxycarbonyl-L-lysine (mutant K373M, pH 8.0, temperature not specified in the publication) [Fusarium oxysporum f. sp. raphani]; 2.42 mM for Nepsilon-fructosyl-Nalpha-benzyloxycarbonyl-L-lysine (mutant K373R, pH 8.0, temperature not specified in the publication) [Fusarium oxysporum f. sp. raphani]; 6.55 mM for epsilon-fructosyl-aminocaproate (wild-type, pH 8.0, temperature not specified in the publication) [Fusarium oxysporum f. sp. raphani]; 9.63 mM for gamma-fructosyl-aminobutanoate (wild-type, pH 8.0, temperature not specified in the publication) [Fusarium oxysporum f. sp. raphani]; 14.3 mM for fructosyl L-valine (mutant K373W, presence of 20 mM MgCl2, pH 8.0, temperature not specified in the publication) [Fusarium oxysporum f. sp. raphani]; 17.6 mM for fructosyl L-valine (mutant K373V, pH 8.0, temperature not specified in the publication) [Fusarium oxysporum f. sp. raphani]; 18.4 mM for fructosyl L-valine (mutant K373T, pH 8.0, temperature not specified in the publication) [Fusarium oxysporum f. sp. raphani]; 19 mM for fructosyl L-valine (mutant K373M, pH 8.0, temperature not specified in the publication) [Fusarium oxysporum f. sp. raphani]; 20.8 mM for fructosyl L-valine (mutant K373W, pH 8.0, temperature not specified in the publication) [Fusarium oxysporum f. sp. raphani]; 27.8 mM for epsilon-fructosyl-aminocaproate (mutant K373W, pH 8.0, temperature not specified in the publication) [Fusarium oxysporum f. sp. raphani]; 29.4 mM for fructosyl L-alanine (mutant K373W, pH 8.0, temperature not specified in the publication) [Fusarium oxysporum f. sp. raphani]; 29.9 mM for fructosyl L-valine (mutant K373R, pH 8.0, temperature not specified in the publication) [Fusarium oxysporum f. sp. raphani]; 47 mM for gamma-fructosyl-aminobutanoate (mutant K373W, pH 8.0, temperature not specified in the publication) [Fusarium oxysporum f. sp. raphani]
kcat: 0.04 s-1 for fructosyl L-valine (mutant K373W, pH 8.0, temperature not specified in the publication) [Fusarium oxysporum f. sp. raphani]; 0.15 s-1 for fructosyl L-valine (mutant K373M, pH 8.0, temperature not specified in the publication) [Fusarium oxysporum f. sp. raphani]; 0.29 s-1 for fructosyl L-valine (mutant K373T, pH 8.0, temperature not specified in the publication) [Fusarium oxysporum f. sp. raphani]; 0.3 s-1 for fructosyl L-valine (mutant K373V, pH 8.0, temperature not specified in the publication) [Fusarium oxysporum f. sp. raphani]; 0.51 s-1 for fructosyl L-valine (mutant K373R, pH 8.0, temperature not specified in the publication) [Fusarium oxysporum f. sp. raphani]; 0.7 s-1 for fructosyl L-alanine (mutant K373W, pH 8.0, temperature not specified in the publication) [Fusarium oxysporum f. sp. raphani]; 1.3 s-1 for fructosyl L-valine (mutant K373W, presence of 20 mM MgCl2, pH 8.0, temperature not specified in the publication) [Fusarium oxysporum f. sp. raphani]; 1.55 s-1 for gamma-fructosyl-aminobutanoate (mutant K373W, pH 8.0, temperature not specified in the publication) [Fusarium oxysporum f. sp. raphani]; 2.91 s-1 for epsilon-fructosyl-aminocaproate (mutant K373W, pH 8.0, temperature not specified in the publication) [Fusarium oxysporum f. sp. raphani]; 8.27 s-1 for Nepsilon-fructosyl-Nalpha-benzyloxycarbonyl-L-lysine (mutant K373W, pH 8.0, temperature not specified in the publication) [Fusarium oxysporum f. sp. raphani]; 9.73 s-1 for gamma-fructosyl-aminobutanoate (wild-type, pH 8.0, temperature not specified in the publication) [Fusarium oxysporum f. sp. raphani]; 10.6 s-1 for epsilon-fructosyl-aminocaproate (wild-type, pH 8.0, temperature not specified in the publication) [Fusarium oxysporum f. sp. raphani]; 10.6 s-1 for Nepsilon-fructosyl-Nalpha-benzyloxycarbonyl-L-lysine (mutant K373W, presence of 20 mM MgCl2, pH 8.0, temperature not specified in the publication) [Fusarium oxysporum f. sp. raphani]; 10.9 s-1 for fructosyl L-valine (wild-type, pH 8.0, temperature not specified in the publication) [Fusarium oxysporum f. sp. raphani]; 14.1 s-1 for Nepsilon-fructosyl-Nalpha-benzyloxycarbonyl-L-lysine (mutant K373T, pH 8.0, temperature not specified in the publication) [Fusarium oxysporum f. sp. raphani]; 15.5 s-1 for Nepsilon-fructosyl-Nalpha-benzyloxycarbonyl-L-lysine (wild-type, pH 8.0, temperature not specified in the publication) [Fusarium oxysporum f. sp. raphani]; 16 s-1 for Nepsilon-fructosyl-Nalpha-benzyloxycarbonyl-L-lysine (wild-type, presence of 20 mM MgCl2, pH 8.0, temperature not specified in the publication) [Fusarium oxysporum f. sp. raphani]; 16.1 s-1 for fructosyl L-valine (wild-type, presence of 20 mM MgCl2, pH 8.0, temperature not specified in the publication) [Fusarium oxysporum f. sp. raphani]; 16.2 s-1 for Nepsilon-fructosyl-Nalpha-benzyloxycarbonyl-L-lysine (mutant K373V, pH 8.0, temperature not specified in the publication) [Fusarium oxysporum f. sp. raphani]; 17.3 s-1 for Nepsilon-fructosyl-Nalpha-benzyloxycarbonyl-L-lysine (mutant K373M, pH 8.0, temperature not specified in the publication) [Fusarium oxysporum f. sp. raphani]; 18.1 s-1 for Nepsilon-fructosyl-Nalpha-benzyloxycarbonyl-L-lysine (mutant K373R, pH 8.0, temperature not specified in the publication) [Fusarium oxysporum f. sp. raphani]; 21 s-1 for fructosyl L-alanine (wild-type, pH 8.0, temperature not specified in the publication) [Fusarium oxysporum f. sp. raphani]
kcat/KM: 0.002 mM-1 s-1 for fructosyl L-valine (mutant K373W, pH 8.0, temperature not specified in the publication) [Fusarium oxysporum f. sp. raphani]; 0.008 mM-1 s-1 for fructosyl L-valine (mutant K373M, pH 8.0, temperature not specified in the publication) [Fusarium oxysporum f. sp. raphani]; 0.016 mM-1 s-1 for fructosyl L-valine (mutant K373T, pH 8.0, temperature not specified in the publication) [Fusarium oxysporum f. sp. raphani]; 0.017 mM-1 s-1 for fructosyl L-valine (mutant K373R, pH 8.0, temperature not specified in the publication) [Fusarium oxysporum f. sp. raphani]; 0.017 mM-1 s-1 for fructosyl L-valine (mutant K373V, pH 8.0, temperature not specified in the publication) [Fusarium oxysporum f. sp. raphani]; 0.03 mM-1 s-1 for gamma-fructosyl-aminobutanoate (mutant K373W, pH 8.0, temperature not specified in the publication) [Fusarium oxysporum f. sp. raphani]; 0.088 mM-1 s-1 for fructosyl L-valine (mutant K373W, presence of 20 mM MgCl2, pH 8.0, temperature not specified in the publication) [Fusarium oxysporum f. sp. raphani]; 0.11 mM-1 s-1 for epsilon-fructosyl-aminocaproate (mutant K373W, pH 8.0, temperature not specified in the publication) [Fusarium oxysporum f. sp. raphani]; 0.24 mM-1 s-1 for fructosyl L-alanine (mutant K373W, pH 8.0, temperature not specified in the publication) [Fusarium oxysporum f. sp. raphani]; 1.01 mM-1 s-1 for gamma-fructosyl-aminobutanoate (wild-type, pH 8.0, temperature not specified in the publication) [Fusarium oxysporum f. sp. raphani]; 1.62 mM-1 s-1 for epsilon-fructosyl-aminocaproate (wild-type, pH 8.0, temperature not specified in the publication) [Fusarium oxysporum f. sp. raphani]; 6.96 mM-1 s-1 for Nepsilon-fructosyl-Nalpha-benzyloxycarbonyl-L-lysine (mutant K373W, pH 8.0, temperature not specified in the publication) [Fusarium oxysporum f. sp. raphani]; 7.45 mM-1 s-1 for Nepsilon-fructosyl-Nalpha-benzyloxycarbonyl-L-lysine (mutant K373R, pH 8.0, temperature not specified in the publication) [Fusarium oxysporum f. sp. raphani]; 7.97 mM-1 s-1 for fructosyl L-valine (wild-type, pH 8.0, temperature not specified in the publication) [Fusarium oxysporum f. sp. raphani]; 11.4 mM-1 s-1 for Nepsilon-fructosyl-Nalpha-benzyloxycarbonyl-L-lysine (mutant K373M, pH 8.0, temperature not specified in the publication) [Fusarium oxysporum f. sp. raphani]; 14.4 mM-1 s-1 for Nepsilon-fructosyl-Nalpha-benzyloxycarbonyl-L-lysine (mutant K373T, pH 8.0, temperature not specified in the publication) [Fusarium oxysporum f. sp. raphani]; 18.2 mM-1 s-1 for fructosyl L-valine (wild-type, presence of 20 mM MgCl2, pH 8.0, temperature not specified in the publication) [Fusarium oxysporum f. sp. raphani]; 21.4 mM-1 s-1 for fructosyl L-alanine (wild-type, pH 8.0, temperature not specified in the publication) [Fusarium oxysporum f. sp. raphani]; 32.4 mM-1 s-1 for Nepsilon-fructosyl-Nalpha-benzyloxycarbonyl-L-lysine (mutant K373V, pH 8.0, temperature not specified in the publication) [Fusarium oxysporum f. sp. raphani]; 47.4 mM-1 s-1 for Nepsilon-fructosyl-Nalpha-benzyloxycarbonyl-L-lysine (mutant K373W, presence of 20 mM MgCl2, pH 8.0, temperature not specified in the publication) [Fusarium oxysporum f. sp. raphani]; 80 mM-1 s-1 for Nepsilon-fructosyl-Nalpha-benzyloxycarbonyl-L-lysine (wild-type, pH 8.0, temperature not specified in the publication) [Fusarium oxysporum f. sp. raphani]; 106 mM-1 s-1 for Nepsilon-fructosyl-Nalpha-benzyloxycarbonyl-L-lysine (wild-type, presence of 20 mM MgCl2, pH 8.0, temperature not specified in the publication) [Fusarium oxysporum f. sp. raphani]
Variants: K373M (catalytic turnover for fructosyl valine greatly decreases, whereas that for Nepsilon-fructosyl-Nalpha-benzyloxycarbonyl-L-lysine does not) [Fusarium oxysporum f. sp. raphani]; K373R (mutant has lost the activity on substrate fructosyl valine) [Fusarium oxysporum f. sp. raphani]; K373T (catalytic turnover for fructosyl valine greatly decreases, whereas that for Nepsilon-fructosyl-Nalpha-benzyloxycarbonyl-L-lysine does not) [Fusarium oxysporum f. sp. raphani]; K373V (catalytic turnover for fructosyl valine greatly decreases, whereas that for Nepsilon-fructosyl-Nalpha-benzyloxycarbonyl-L-lysine does not) [Fusarium oxysporum f. sp. raphani]; K373W (catalytic turnover for fructosyl valine greatly decreases, whereas that for Nepsilon-fructosyl-Nalpha-benzyloxycarbonyl-L-lysine does not) [Fusarium oxysporum f. sp. raphani]

Qian, Y.; Zheng, J.; Lin, Z. Loop engineering of amadoriase II and mutational cooperativity (2013), Appl. Microbiol. Biotechnol., 97, 8599-8607 .
Organisms: Aspergillus fumigatus
Substrates and products: fructosyl adamantanamine + O2 + H2O -> glucosone + adamantanamine + H2O2 (poor substrate of isoform amadoriases I); fructosyl poly-L-lysine + O2 + H2O -> glucosone + poly-L-lysine + H2O2
kcat: 0.007 s-1 for fructosyl adamantanamine (mutant R112W, pH 8, temperature not specified in the publication); 0.008 s-1 for fructosyl adamantanamine (mutant R112Y, pH 8, temperature not specified in the publication); 0.008 s-1 for fructosyl poly-L-lysine (wild-type, pH 8, temperature not specified in the publication); 0.016 s-1 for fructosyl adamantanamine (mutant R112Y/V113F/R114S, pH 8, temperature not specified in the publication); 0.21 s-1 for fructosyl adamantanamine (mutant N63D/K64Q/R112W/V113F/R114S, pH 8, temperature not specified in the publication); 0.48 s-1 for fructosyl adamantanamine (wild-type, pH 8, temperature not specified in the publication); 2.55 s-1 for fructosyl adamantanamine (mutant R112Y, pH 8, temperature not specified in the publication); 2.9 s-1 for fructosyl adamantanamine (mutant N63D/K64Q/R112W/V113F/R114S, pH 8, temperature not specified in the publication); 5.5 s-1 for fructosyl adamantanamine (mutant R112W, pH 8, temperature not specified in the publication); 11.9 s-1 for fructosyl adamantanamine (mutant R112Y/V113F/R114S, pH 8, temperature not specified in the publication)
Variants: N63D/K64Q/R112W/V113F/R114S (strong increase in activity with fructosyl adamantanamine and with fructosyl polylysine); R112W (strong increase in activity with fructosyl adamantanamine); R112Y (strong increase in activity with fructosyl adamantanamine); R112Y/V113F/R114S (strong increase in activity with fructosyl adamantanamine)

Miller, A.G.; Hegge, S.; Uhlmann, A.; Gerrard, J.A. A continuous enzyme assay and characterisation of fructosyl amine oxidase enzymes (EC 1.5.3) (2005), Arch. Biochem. Biophys., 434, 60-66 .
Organisms: Aspergillus fumigatus
Substrates and products: fructosyl propylamine + O2 + H2O -> glucosone + propylamine + H2O2
KM: 0.011 mM for fructosyl propylamine (pH 8, 25°C)
kcat: 3.5 s-1 for fructosyl propylamine (pH 8, 25°C)
kcat/KM: 325 mM-1 s-1 for fructosyl propylamine (pH 8, 25°C)
Variants: H357N (inactive); S370A (inactive)
Application: analysis (development of a continuous, coupled enzyme assay)

Wu, X.; Takahashi, M.; Chen, S.G.; Monnier, V.M. Cloning of amadoriase I isoenzyme from Aspergillus sp. evidence of FAD covalently linked to Cys342 (2000), Biochemistry, 39, 1515-1521 .
Organisms: Aspergillus sp.
Substrates and products: fructosyl propylamine + O2 + H2O -> glucosone + propylamine + H2O2
Cofactors: FAD (enzyme contains 1 mol of FAD per mol. FAD is covalently linked to Cys342)
KM: 0.05 mM for fructosyl propylamine (wild-type, pH 7.4, 37°C); 0.28 mM for fructosyl propylamine (mutant C342S, pH 7.4, 37°C); 0.36 mM for fructosyl propylamine (mutant C342A, pH 7.4, 37°C)
kcat: 0.08 s-1 for fructosyl propylamine (mutant C342S, pH 7.4, 37°C); 0.27 s-1 for fructosyl propylamine (mutant C342A, pH 7.4, 37°C); 1.97 s-1 for fructosyl propylamine (wild-type, pH 7.4, 37°C)
kcat/KM: 0.28 mM-1 s-1 for fructosyl propylamine (mutant C342S, pH 7.4, 37°C); 0.73 mM-1 s-1 for fructosyl propylamine (mutant C342A, pH 7.4, 37°C); 40 mM-1 s-1 for fructosyl propylamine (wild-type, pH 7.4, 37°C)
Variants: C342A (about 2% of wild-type activity, loss of covalent binding of FAD); C342S (less than 1% of wild-type activity, loss of covalnet binding of FAD)

Wu, X.; Palfey, B.A.; Mossine, V.V.; Monnier, V.M. Kinetic studies, mechanism, and substrate specificity of amadoriase I from Aspergillus sp. (2001), Biochemistry, 40, 12886-12895 .
Organisms: Aspergillus sp.
Substrates and products: fructosyl propylamine + O2 + H2O -> glucosone + propylamine + H2O2
Function: metabolism (the active configuration of the substrate is the alpha-pyranose form. The reductive half-reaction is triphasic and is consistent either with the reaction of the substrate with the flavin followed by iminium deprotonation or hydrolysis and then product release or with the formation of flavin reduction intermediates (carbanion equivalents or adducts), followed by product release. In the oxidative half-reaction, the reduced flavin is oxidized by O2 in a single phase. The redox potentials of amadoriase at pH 7.0, 25°, show values of +48 and -52 mV for the oxidized enzyme/anionic semiquinone and anionic semiquinone/reduced enzyme couples, respectively)

Wu, X.; Chen, S.G.; Petrash, J.M.; Monnier, V.M. Alteration of substrate selectivity through mutation of two arginine residues in the binding site of amadoriase II from Aspergillus sp. (2002), Biochemistry, 41, 4453-4458 .
Organisms: Aspergillus sp.
Substrates and products: fructosyl glycine + O2 + H2O -> glucosone + glycine + H2O2; fructosyl propylamine + O2 + H2O -> glucosone + propylamine + H2O2
Inhibitors (-): 4-hydroxyphenylglyoxal (inhibition of amadoriase II enzyme activity toward fructosyl glycine, with less effect on the enzymatic activity toward fructosyl propylamine)
KM: 0.023 mM for fructosyl propylamine (isoform amadoriase I, pH 8, 37°C); 0.23 mM for fructosyl glycine (amadoriase II wild-type, pH 8, 37°C); 0.58 mM for fructosyl propylamine (amadoriase II mutant R112E/R114E, pH 8, 37°C); 0.77 mM for fructosyl glycine (amadoriase II mutant R112L, pH 8, 37°C); 1.16 mM for fructosyl propylamine (amadoriase II mutant R112L, pH 8, 37°C); 1.5-2 mM for fructosyl propylamine (amadoriase II mutant R112E, pH 8, 37°C); 1.59 mM for fructosyl propylamine (amadoriase II mutant R114E, pH 8, 37°C); 1.93 mM for fructosyl glycine (amadoriase II mutant R114L, pH 8, 37°C); 2.5-3 mM for fructosyl propylamine (amadoriase II wild-type, pH 8, 37°C); 3.04 mM for fructosyl propylamine (amadoriase II mutant R114L, pH 8, 37°C); 4.48 mM for fructosyl glycine (amadoriase II mutant R112E, pH 8, 37°C); 5.11 mM for fructosyl glycine (amadoriase II mutant R114E, pH 8, 37°C); 8.16 mM for fructosyl glycine (amadoriase II mutant R112E/R114E, pH 8, 37°C); 9.75 mM for fructosyl glycine (isoform amadoriase I, pH 8, 37°C)
kcat: 0.6 s-1 for fructosyl glycine (isoform amadoriase I, pH 8, 37°C); 2 s-1 for fructosyl propylamine (amadoriase II mutant R114E, pH 8, 37°C); 2.1 s-1 for fructosyl propylamine (amadoriase II mutant R112E/R114E, pH 8, 37°C); 2.7 s-1 for fructosyl propylamine (amadoriase II wild-type, pH 8, 37°C); 3 s-1 for fructosyl glycine (amadoriase II mutant R112E/R114E, pH 8, 37°C); 3 s-1 for fructosyl glycine (amadoriase II mutant R112L, pH 8, 37°C); 3 s-1 for fructosyl glycine (amadoriase II mutant R114L, pH 8, 37°C); 3.1 s-1 for fructosyl propylamine (amadoriase II mutant R112L, pH 8, 37°C); 3.2 s-1 for fructosyl glycine (amadoriase II wild-type, pH 8, 37°C); 3.5 s-1 for fructosyl glycine (amadoriase II mutant R114E, pH 8, 37°C); 3.7 s-1 for fructosyl propylamine (amadoriase II mutant R114L, pH 8, 37°C); 4.7 s-1 for fructosyl propylamine (amadoriase II mutant R112E, pH 8, 37°C); 4.9 s-1 for fructosyl glycine (amadoriase II mutant R112E, pH 8, 37°C); 5.8 s-1 for fructosyl propylamine (isoform amadoriase I, pH 8, 37°C)
kcat/KM: 0.066 mM-1 s-1 for fructosyl glycine (isoform amadoriase I, pH 8, 37°C); 0.36 mM-1 s-1 for fructosyl glycine (amadoriase II mutant R112E/R114E, pH 8, 37°C); 0.7 mM-1 s-1 for fructosyl glycine (amadoriase II mutant R114E, pH 8, 37°C); 1.1 mM-1 s-1 for fructosyl propylamine (amadoriase II wild-type, pH 8, 37°C); 1.2 mM-1 s-1 for fructosyl propylamine (amadoriase II mutant R114L, pH 8, 37°C); 1.3 mM-1 s-1 for fructosyl propylamine (amadoriase II mutant R114E, pH 8, 37°C); 1.5 mM-1 s-1 for fructosyl glycine (amadoriase II mutant R114L, pH 8, 37°C); 2.7 mM-1 s-1 for fructosyl propylamine (amadoriase II mutant R112L, pH 8, 37°C); 3.1 mM-1 s-1 for fructosyl propylamine (amadoriase II mutant R112E, pH 8, 37°C); 3.6 mM-1 s-1 for fructosyl propylamine (amadoriase II mutant R112E/R114E, pH 8, 37°C); 3.9 mM-1 s-1 for fructosyl glycine (amadoriase II mutant R112L, pH 8, 37°C); 11 mM-1 s-1 for fructosyl glycine (amadoriase II mutant R112E, pH 8, 37°C); 14 mM-1 s-1 for fructosyl glycine (amadoriase II wild-type, pH 8, 37°C); 250 mM-1 s-1 for fructosyl propylamine (isoform amadoriase I, pH 8, 37°C)
Variants: R112E (mutation in isoform II to the corresponding residue of isoform I, leads to reversal of the enzymatic activities toward fructosylglycine and fructosylpropylamine); R112E (mutation in isoform II, kcat value is similar to the wild-type, while the Km of the mutant toward fructosyl glycine increases significantly); R112E/R114E (mutation in isoform II, kcat value is similar to the wild-type, while the Km of the mutant toward fructosyl glycine increases significantly); R114E (mutation in isoform II to the corresponding residue of isoform I, leads to reversal of the enzymatic activities toward fructosylglycine and fructosylpropylamine); R114E (mutation in isoform II, kcat value is similar to the wild-type, while the Km of the mutant toward fructosyl glycine increases significantly)
Cloning: expression in Escherichia coli

Collard, F.; Fagan, R.; Zhang, J.; Nemet, I.; Palfey, B.; Monnier, V. The cation-pi interaction between Lys53 and the flavin of fructosamine oxidase (FAOX-II) is critical for activity (2011), Biochemistry, 50, 7977-7986 .
Organisms: Aspergillus fumigatus
Cofactors: FAD (covalently bound)
Inhibitors (-): fructosyl-thioacetate (Kd value 3.4 microM)
Function: metabolism (the positive charge of Lys53 is very important for FAOX. Removal of the positive charge renders the enzyme practically dead with respect to flavin reduction. It is only the charge and not its distribution that is important)
Variants: K53M (more than a million-fold decrease in flavin reduction, while only slowing the oxygen reaction by about 30fold); K53R (mutation has minor effects on catalysis)
Crystal structure: structure of FAOX-II shows an interaction between Lys53 and the isoalloxazine. The ammonium nitrogen of the lysine is in contact with and nearly centered over the aromatic ring of the flavin on the si-face. The positive charge of Lys53 is critical for flavin reduction, but plays very little role in the reaction with molecular oxygen

Hirokawa, K.; Kajiyama, N. Recombinant Agrobacterium AgaE-like protein with fructosyl amino acid oxidase activity (2002), Biosci. Biotechnol. Biochem., 66, 2323-2329 .
Organisms: Agrobacterium tumefaciens
Substrates and products: fructosyl glycine + O2 + H2O -> glucosone + glycine + H2O2; fructosyl L-valine + O2 + H2O -> glucosone + L-valine + H2O2; no substrates: glycated protein or Nepsilon-fructosyl-L-lysine, Nepsilon-fructosyl-Nalpha-(benzyloxycarbonyl)-L-lysine
Cofactors: FAD (contains noncovalently bound FAD as a cofactor)
KM: 0.31 mM for fructosyl glycine (pH 8.0, 25°C); 1.64 mM for fructosyl L-valine (pH 8.0, 25°C)
Subunits: dimer (2 * 42000, SDS-PAGE)
Molecular weight: 85000 Da (gel filtration)
pH optimum: 7.8
Temperature optimum: 35 °C
Temperature range: 40 °C (less than 20% residual activity)
Cloning: expression in Escherichia coli

Enzyme: EC 1.5.3.25: fructosyl amine oxidase (glucosone-forming).
Class: Oxidoreductases > Acting on the CH-NH group of donors > With oxygen as acceptor
Synonyms: AgaE-like protein, amadoriase, amadoriase I, amadoriase II, FaoA, FAOAo1, FAOAo2, FAOD, FAOD-Ao1, FAOD-Ao2, FAOX, FAOX-C, FAOX-II, FrlB, fructosyl amine:oxygen oxidoreductase, fructosyl amino acid oxidase, GAOA
Sakaue 2005, Protein: Q7M0I4
Sakaue 2005, Names used: FAOX
Horiuchi 1989, Protein: faoxC (Q8RIU8)
Horiuchi 1989, Names used: FAOX-C
Sakaue 2003, Protein: Q7M0I4
Sakaue 2003, Names used: FAOX
Akazawa 2004, Protein: FAOAo2 (Q60G78), FAOAo1 (Q60G79)
Akazawa 2004, Names used: FAOAo1; FAOAo2; FAOD-Ao1; FAOD-Ao2
Qian 2013, Protein: P78573
Miller 2005, Protein: O42629
Collard 2011, Protein: P78573
Hirokawa 2002, Protein: agaE-like (Q9WWF2)
Hirokawa 2002, Names used: AgaE-like protein; fructosyl amino acid oxidase